Pleiotropic effects of cell competition between normal and transformed cells in mammalian cancers
Pleiotropic effects of cell competition between normal and transformed cells in mammalian cancers. Jing Yu, et al. J Cancer Res Clin Oncol. 2023;149(4):1607-1619. PMC9261164, F2

Molecular mechanisms of epithelial defense against cancer (EDAC) in RasV12-transformed cells and neighboring normal cells. Normal cells recognize transformed cells via the cell–surface interaction between leukocyte immunoglobulin-like receptor B3 (LILRB3) and major histocompatibility complex class I (MHC class I), where MHC class-I is highly expressed on transformed cells and LILRB3 is on neighboring normal cells. Differential ephrin type A receptor 2 (EphA2)–ephrin A signaling is also thought to contribute to the detection of RasV12-transformed cells in epithelial cell sheets. The MHC-I-LILRB3 interaction triggers the accumulation of cytoskeletal protein filamin (FLN) and the intermediate filament protein vimentin (VIM) in neighboring normal cells at the interface of two types of cells. In addition, there are other molecules which also promote the accumulation of filamin, including exogenous sphingosine-1-phosphate (S1P) and intrinsic ADAMDEC1. Exogenous S1P mediates filamin accumulation through the activation of Rho/Rhok pathway via its interaction with S1PR2. In the transformed cells, epithelial protein lost in neoplasm (EPLIN) is recruited, and the accumulation of filamin and EPLIN is mutually influenced, while plectin just promote accumulation of EPLIN. These collective cytoskeletal rearrangements in both cells facilitate the apical extrusion of transformed cells. Signaling downstream of EPLIN accumulation leads to the suppression of mitochondrial membrane potential, which is required for extrusion. Increased glucose uptake is also observed in the transformed cells, indicating the possible role of metabolic alteration in EDAC

Possible Homo sapiens genes, matched automatically to the figure's text: LILRB3, RHO, S1PR2, VIM, PDK4, EPHA2, ADAMDEC1
Possible Mus musculus genes, matched automatically to the figure's text: Rho, S1pr2, Vim, Pdk4, Epha2, Adamdec1
